MNXR103760: RE2948

Reaction: 5-nitro-gama-tocopherol (MNXM164347) + H2O (WATER) = peroxynitrite (MNXM6378) + Gamma-Tocopherol (MNXM733036)
Not balanced or not checked.
Compounds:
- 5-nitro-gama-tocopherol (MNXM164347; biggM:CE5986), C28H47NO4, charge 0, SMILES CC1=C(C)C2=C(CC[C@@](C)(CCC[C@@H](C)CCC[C@@H](C)CCCC(C)C)O2)C([N+](=O)[O-])=C1O
- H2O (WATER; mnx:WATER), H2O, charge 0, SMILES [H]O[H]
- peroxynitrite (MNXM6378; chebi:25941), NO3, charge -1, SMILES O=NO[O-]
- Gamma-Tocopherol (MNXM733036; biggM:gtocophe)

The same reaction in each source database:
- BiGG RE2948C (RE2948): H2O H2O + 5-nitro-gama-tocopherol = H+ + Gamma-Tocopherol + Peroxynitrite
